Pathway figure: JAK-STAT signaling pathway and other related signaling pathway as well as the mechanism of the function of inhibitors identified in this study
Paper: Transcriptome profiling reveals target in primary myelofibrosis together with structural biology study on novel natural inhibitors regarding JAK2. Weihang Li, et al. Aging (Albany NY). 2021 Mar 31;13(6):8248-8275. PMC8034969, F8
Candidate Homo sapiens genes, from OCR of the figure and alias matching: EGF, JAK2, MTOR

Caption: Diagram of the JAK-STAT signaling pathway and other related signaling pathway as well as the mechanism of the function of inhibitors identified in this study.
